Enzyme class EC 5.4.4.-: Isomerases > Intramolecular transferases > Transferring hydroxy groups

Members:

- EC 5.4.4.1: (hydroxyamino)benzene mutase. N-phenylhydroxylamine = 2-aminophenol
- EC 5.4.4.2: isochorismate synthase. chorismate = isochorismate
- EC 5.4.4.3: 3-(hydroxyamino)phenol mutase. 3-hydroxyaminophenol = aminohydroquinone
- EC 5.4.4.4: geraniol isomerase. (2E)-geraniol = (S)-linalool
- EC 5.4.4.5: 9,12-octadecadienoate 8-hydroperoxide 8R-isomerase. (8R,9Z,12Z)-8-hydroperoxyoctadeca-9,12-dienoate = (5S,8R,9Z,12Z)-5,8-dihydroxyoctadeca-9,12-dienoate
- EC 5.4.4.6: 9,12-octadecadienoate 8-hydroperoxide 8S-isomerase. (8R,9Z,12Z)-8-hydroperoxyoctadeca-9,12-dienoate = (7S,8S,9Z,12Z)-7,8-dihydroxyoctadeca-9,12-dienoate
- EC 5.4.4.7: hydroperoxy icosatetraenoate isomerase. a hydroperoxyeicosatetraenoate = a hydroxy-epoxy-eicosatetraenoate
- EC 5.4.4.8: linalool isomerase. linalool = (2E)-geraniol
